Increased, mesotheliomas
Key event 1090, AOP-Wiki

Level of organisation: Tissue
Component: process Malignant mesothelioma (HP:0100001), object mesothelioma (D008654), action increased
Upstream events: Increased, Cell Proliferation (mesothelium); Increase, Cell Proliferation

Part of:
- Chronic cytotoxicity of the serous membrane leading to pleural/peritoneal mesotheliomas in the rat. (AOP 171, as adverse outcome)
- Frustrated phagocytosis leads to malignant mesothelioma (AOP 409, as adverse outcome)